Organism: Homo sapiens

Complexes listed under this subunit:
- [this subunit] x2 [PDB; PDB:8vjw]
- NTS x4, [this subunit] x2 [PDB; PDB:8vjy, PDB:5luz]

Subunit: NLN